Pathway: L-histidine biosynthesis
Organism: Bordetella bronchiseptica (strain ATCC BAA-588 / NCTC 13252 / RB50) (Alcaligenes bronchisepticus)

Class: Amino-acid biosynthesis

Sub-pathway: L-histidine from 5-phospho-alpha-D-ribose 1-diphosphate
Step 1 of 9: ATP phosphoribosyltransferase, gene hisG (BB4853), UniProt Q7WDY5, EC 2.4.2.17
  1-(5-phospho-beta-D-ribosyl)-ATP + diphosphate = 5-phospho-alpha-D-ribose 1-diphosphate + ATP [RHEA:18473]
  Location: Cytoplasm
  Function: Catalyzes the condensation of ATP and 5-phosphoribose 1-diphosphate to form N'-(5'-phosphoribosyl)-ATP (PR-ATP). Has a crucial role in the pathway because the rate of histidine biosynthesis seems to be controlled primarily by regulation of HisG enzymatic activity.
  Evidence for the pathway: by sequence model
Step 1 of 9: ATP phosphoribosyltransferase regulatory subunit, gene hisZ (BB3166), UniProt Q7WHP0
  Location: Cytoplasm
  Function: Required for the first step of histidine biosynthesis. May allow the feedback regulation of ATP phosphoribosyltransferase activity by histidine.
  Evidence for the pathway: by sequence model
Step 2 of 9: Phosphoribosyl-ATP pyrophosphatase, gene hisE (BB4861), UniProt Q7WDX7, EC 3.6.1.31
  1-(5-phospho-beta-D-ribosyl)-ATP + H2O = 1-(5-phospho-beta-D-ribosyl)-5'-AMP + diphosphate + H(+) [RHEA:22828]
  Location: Cytoplasm
  Evidence for the pathway: by sequence model
Step 3 of 9: Phosphoribosyl-AMP cyclohydrolase, gene hisI (BB4860), UniProt Q7WDX8, EC 3.5.4.19
  1-(5-phospho-beta-D-ribosyl)-5'-AMP + H2O = 1-(5-phospho-beta-D-ribosyl)-5-[(5-phospho-beta-D-ribosylamino)methylideneamino]imidazole-4-carboxamide [RHEA:20049]
  Cofactors: Mg(2+), Zn(2+)
  Location: Cytoplasm
  Function: Catalyzes the hydrolysis of the adenine ring of phosphoribosyl-AMP.
  Evidence for the pathway: by sequence model
Step 4 of 9: 1-(5-phosphoribosyl)-5-[(5-phosphoribosylamino)methylideneamino] imidazole-4-carboxamide isomerase, gene hisA (BB4858), UniProt Q7WDY0, EC 5.3.1.16
  1-(5-phospho-beta-D-ribosyl)-5-[(5-phospho-beta-D-ribosylamino)methylideneamino]imidazole-4-carboxamide = 5-[(5-phospho-1-deoxy-D-ribulos-1-ylimino)methylamino]-1-(5-phospho-beta-D-ribosyl)imidazole-4-carboxamide [RHEA:15469]
  Location: Cytoplasm
  Evidence for the pathway: by sequence model
Step 5 of 9: Imidazole glycerol phosphate synthase subunit HisF, gene hisF (BB4859), UniProt Q7WDX9, EC 4.3.2.10
  5-[(5-phospho-1-deoxy-D-ribulos-1-ylimino)methylamino]-1-(5-phospho-beta-D-ribosyl)imidazole-4-carboxamide + L-glutamine = D-erythro-1-(imidazol-4-yl)glycerol 3-phosphate + 5-amino-1-(5-phospho-beta-D-ribosyl)imidazole-4-carboxamide + L-glutamate + H(+) [RHEA:24793]
  Location: Cytoplasm
  Evidence for the pathway: by sequence model
Step 5 of 9: Imidazole glycerol phosphate synthase subunit HisH, gene hisH (BB4857), UniProt Q7WDY1, EC 4.3.2.10, 3.5.1.2
  5-[(5-phospho-1-deoxy-D-ribulos-1-ylimino)methylamino]-1-(5-phospho-beta-D-ribosyl)imidazole-4-carboxamide + L-glutamine = D-erythro-1-(imidazol-4-yl)glycerol 3-phosphate + 5-amino-1-(5-phospho-beta-D-ribosyl)imidazole-4-carboxamide + L-glutamate + H(+) [RHEA:24793]
  L-glutamine + H2O = L-glutamate + NH4(+) [RHEA:15889]
  Location: Cytoplasm
  Function: IGPS catalyzes the conversion of PRFAR and glutamine to IGP, AICAR and glutamate. The HisH subunit catalyzes the hydrolysis of glutamine to glutamate and ammonia as part of the synthesis of IGP and AICAR. The resulting ammonia molecule is channeled to the active site of HisF.
  Evidence for the pathway: by sequence model
Step 6 of 9: Imidazoleglycerol-phosphate dehydratase, gene hisB (BB4856), UniProt Q7WDY2, EC 4.2.1.19
  D-erythro-1-(imidazol-4-yl)glycerol 3-phosphate = 3-(imidazol-4-yl)-2-oxopropyl phosphate + H2O [RHEA:11040]
  Location: Cytoplasm
  Evidence for the pathway: by sequence model
Step 7 of 9: Histidinol-phosphate aminotransferase 1, gene hisC1 (BB3171), UniProt Q7WHN5, EC 2.6.1.9
  L-histidinol phosphate + 2-oxoglutarate = 3-(imidazol-4-yl)-2-oxopropyl phosphate + L-glutamate [RHEA:23744]
  Cofactors: pyridoxal 5'-phosphate
Step 7 of 9: Histidinol-phosphate aminotransferase 2, gene hisC2 (BB4855), UniProt Q7WDY3, EC 2.6.1.9
  L-histidinol phosphate + 2-oxoglutarate = 3-(imidazol-4-yl)-2-oxopropyl phosphate + L-glutamate [RHEA:23744]
  Cofactors: pyridoxal 5'-phosphate
Step 9 of 9: Histidinol dehydrogenase, gene hisD (BB4854), UniProt Q7WDY4, EC 1.1.1.23
  L-histidinol + 2 NAD(+) + H2O = L-histidine + 2 NADH + 3 H(+) [RHEA:20641]
  Cofactors: Zn(2+)
  Evidence for the pathway: by sequence model
